Organism: Bacillus subtilis subsp. subtilis str. 168
Source: Abasy Atlas
Method: natural decomposition of the regulatory network into locally independent modules

Genes:
- hutG: formimidoylglutamase
- hutH: histidine ammonia-lyase
- hutI: imidazolonepropionase
- hutM: histidine permease
- hutP: anti-terminator HutP
- hutU: urocanate hydratase

Regulatory module: Module M79: histidine catabolic process to glutamate and formamide
Enriched processes: histidine catabolic process to glutamate and formamide (GO:0019556, q = 7.3e-10); histidine catabolic process to glutamate and formate (GO:0019557, q = 7.3e-10)
